MNXR165935: reaction in the MetaNetX namespace

Reaction: N(6)-(3-O-phospho-D-ribulosyl)-L-lysyl-[protein] + H2O = L-lysyl-[protein] + (S)-4,5-dihydroxy-2-oxopentanal + phosphate
Not balanced or not checked.
Compounds:
- N(6)-(3-O-phospho-D-ribulosyl)-L-lysyl-[protein] (MNXM1090420; rheaG:12104)
- H2O (WATER; mnx:WATER), H2O, charge 0, SMILES [H]O[H]
- L-lysyl-[protein] (MNXM1091310; rheaG:9752)
- (S)-4,5-dihydroxy-2-oxopentanal (MNXM747745; chebi:144585), C5H8O4, charge 0, SMILES O=CC(=O)C[C@H](O)CO
- phosphate (MNXM9; chebi:43474), HO4P, charge -2, SMILES [H]OP(=O)([O-])[O-]

The same reaction in each source database:
- Rhea 18193: N(6)-(3-O-phospho-D-ribulosyl)-L-lysyl-[protein] + H2O = (S)-4,5-dihydroxy-2-oxopentanal + L-lysyl-[protein] + phosphate
